Reaction: N-acetyl-beta-D-muramate 6-phosphate + 2 H(+) + Protein histidine = N-acetyl-D-muramate + Protein N(pi)-phospho-L-histidine
Mass and charge balanced.
Compounds:
- N-acetyl-beta-D-muramate 6-phosphate (MNXM1104008; chebi:58721), C11H17NO11P, charge -3, SMILES CC(=O)N[C@@H]1[C@@H](O[C@H](C)C(=O)[O-])[C@H](O)[C@@H](COP(=O)([O-])[O-])O[C@H]1O
- H(+) (MNXM1; mnx:PROTON), H, charge 1, SMILES [H+]
- Protein histidine (MNXM3704; keggC:C00615), C7H8N4O2*2, charge 0, SMILES [*]NC(=O)[C@H](CC1=CNC=N1)NC([*])=O
- N-acetyl-D-muramate (MNXM732758; chebi:28881), C11H18NO8, charge -1, SMILES CC(=O)N[C@H]1C(O)O[C@H](CO)[C@@H](O)[C@@H]1O[C@H](C)C(=O)[O-]
- Protein N(pi)-phospho-L-histidine (MNXM90093; keggC:C04261), C7H9N4O5P*2, charge 0, SMILES [*]NC(=O)[C@H](CC1=CN=CN1P(=O)(O)O)NC([*])=O

The same reaction in each source database:
- KEGG: N-Acetylmuramate + Protein N(pi)-phospho-L-histidine <=> N-Acetylmuramic acid 6-phosphate + Protein histidine
- ModelSEED: N-Acetylmuramate + Protein N-pros-phosphohistidine = Protein histidine + MurNAc 6-phosphate
- ModelSEED: N-Acetylmuramate + Protein N-pros-phosphohistidine = Protein histidine + N-Acetyl-beta-muramate 6-phosphate

Names: protein-N(pi)-phosphohistidine:N-acetylmuramate 6-phosphotransferase; Protein-N(pai)-phosphohistidine:sugar N(pai)-phosphotransferase; R08559; protein-N(pi)-phosphohistidine--N-acetylmuramate phosphotransferase
EC numbers: 2.7.1.192 (protein-N(pi)-phosphohistidine--N-acetylmuramate phosphotransferase); 2.7.1.69 (Transferred entry: 2.7.1.191, 2.7.1.192, 2.7.1.193, 2.7.1.194, 2.7.1.195, 2.7.1.196, 2.7.1.197, 2.7.1.198, 2.7.1.199, 2.7.1.200, 2.7.1.201, 2.7.1.202, 2.7.1.203, 2.7.1.204, 2.7.1.205, 2.7.1.206, 2.7.1.207 and 2.7.1.208)
Source identifiers: KEGG R08559, ModelSEED rxn14191, ModelSEED rxn15746
MetaNetX MNXR112093
